PON1: innate immunity interactions
Curated in InnateDB. Organism: Homo sapiens.

- Complex of 103 interactors (physical association). anti bait coimmunoprecipitation, peripheral blood, PMID 22278372